geraniol
Calyptocephallela gayi, Comparative Toxicogenomics Database, MeSH C007836

Effects on cell and tissue processes:
- [citralva co-treated with citronellal co-treated with geraniol] results in decreased calcium-activated potassium channel activity, in Olfactory Receptor Neurons, Cells, Cultured (PMID 10600760)
- [[citralva co-treated with citronellal co-treated with geraniol] results in increased ligand-gated monoatomic ion channel activity] which results in increased detection of chemical stimulus involved in sensory perception, in Olfactory Receptor Neurons, Cells, Cultured (PMID 10600760)
- [citralva co-treated with citronellal co-treated with geraniol] results in increased ligand-gated monoatomic ion channel activity, in Olfactory Receptor Neurons, Cells, Cultured (PMID 10600760)
- [citralva co-treated with citronellal co-treated with geraniol] results in increased negative regulation of delayed rectifier potassium channel activity, in Olfactory Receptor Neurons, Cells, Cultured (PMID 10600760)
- [[citralva co-treated with citronellal co-treated with geraniol] results in decreased voltage-gated monoatomic ion channel activity] which results in increased negative regulation of monoatomic ion transmembrane transport, in Olfactory Receptor Neurons, Cells, Cultured (PMID 10600760)
- [citralva co-treated with citronellal co-treated with geraniol] results in increased negative regulation of voltage-gated calcium channel activity, in Olfactory Receptor Neurons, Cells, Cultured (PMID 10600760)
- [citralva co-treated with citronellal co-treated with geraniol] results in increased negative regulation of voltage-gated sodium channel activity, in Olfactory Receptor Neurons, Cells, Cultured (PMID 10600760)
- [citralva co-treated with citronellal co-treated with geraniol] results in decreased voltage-gated monoatomic ion channel activity, in Olfactory Receptor Neurons, Cells, Cultured (PMID 10600760)
